JAK-STAT signaling within the CNS
The role of JAK-STAT signaling within the CNS. Celine S. Nicolas, et al. JAKSTAT. 2013 Jan 1;2(1):e22925. PMC3670265

Figure 1. JAK-STAT canonical signaling pathway in CNS. Hormones, growth factors and cytokines can induce JAK phosphorylation and activation. Activated JAKs phosphorylate STATs which in turn homo or heterodimerize. STAT dimers are then translocated to the nucleus where they bind to DNA.

Possible Homo sapiens genes, matched automatically to the figure's text: STAT5B, STAT4, JAK1, STAT5A, STAT1, STAT3, JAK3, STAT6, STAT2, JAK2, TYK2
